H2AZ2P1 (Homo sapiens): relations recorded in Comparative Toxicogenomics Database

H2AZ2P1 is affected by aristolochic acid A [PMID 33212167].